1-(4-chlorophenyl)-3-(3-(4-chlorophenyl)-5,5-dimethyl-1-(3-(5-nitrofuran-2-yl)allyldienehydrazinocarbonylmethyl)-2-oxoimidazolidin-4-yl)-1-hydroxyurea
organism not stated, Comparative Toxicogenomics Database, MeSH C492847

1-(4-chlorophenyl)-3-(3-(4-chlorophenyl)-5,5-dimethyl-1-(3-(5-nitrofuran-2-yl)allyldienehydrazinocarbonylmethyl)-2-oxoimidazolidin-4-yl)-1-hydroxyurea results in increased activity of protein:
- ATF3, ATF4, PMAIP1 (PMID 19164757)

1-(4-chlorophenyl)-3-(3-(4-chlorophenyl)-5,5-dimethyl-1-(3-(5-nitrofuran-2-yl)allyldienehydrazinocarbonylmethyl)-2-oxoimidazolidin-4-yl)-1-hydroxyurea binds to protein:
- VCP (PMID 21124757)

Effects on cell and tissue processes:
- 1-(4-chlorophenyl)-3-(3-(4-chlorophenyl)-5,5-dimethyl-1-(3-(5-nitrofuran-2-yl)allyldienehydrazinocarbonylmethyl)-2-oxoimidazolidin-4-yl)-1-hydroxyurea results in decreased protein ubiquitination (PMID 19164757)
